Pathway figure: Exploring the Molecular Basis of Vesicular Stomatitis Virus Pathogenesis in Swine: Insights from Expression Profiling of Primary Macrophages Infected with M51R Mutant Virus
Paper: Exploring the Molecular Basis of Vesicular Stomatitis Virus Pathogenesis in Swine: Insights from Expression Profiling of Primary Macrophages Infected with M51R Mutant Virus. Lauro Velazquez-Salinas, et al. Pathogens. 2023 Jul;12(7):896. PMC10384765, F6
Possible Homo sapiens genes, matched automatically to the figure's text: IFNK, IFNG, IFNA2, IFNA4, IFNA17, AHR, SOCS3, STAT2, IFNAR2, IRF9, IRF3, TRIM38, TRIM26, IRF2, TRIM21, TRIM25, FOS

Caption: Hierarchical cluster analysis (HCA) showing the differential gene expressions (DGEs) between rNJ0612NME6 (WT) or rNJ0612NME6-M51R (mutant) of genes associated with interferon (IFN) responses. These analysis included genes associated with; (A) Interferons (IFNs), (B) IFN signaling pathway, (C) Viral RNA sensing and enhancement of the IFN response, (D) Inhibition of IFN expression, (E) Transcription factors, (F) NFκΒ inhibition (G) IFN signaling suppression, and (H) Suppression of RIG-I-like sensors. HCA employs a color scheme to represent the extent of gene expression, with gradients ranging from green (suppressed or decreased) to red (increased). More information about the DGEs of these genes can be found in .
